EC 1.1.1.395: 3alpha-hydroxybile acid CoA 3-dehydrogenase

Class: Oxidoreductases (EC 1.-.-.-) > Acting on the CH-OH group of donors (EC 1.1.-.-) > With NAD(+) or NADP(+) as acceptor (EC 1.1.1.-)
Reaction catalysed:
- a 3alpha-hydroxy bile acid CoA + NAD(+) = a 3-oxo bile acid CoA + NADH + H(+)
Rhea reactions: chenodeoxycholoyl-CoA + NAD(+) = 7alpha-hydroxy-3-oxochol-24-oyl-CoA + NADH + H(+) (RHEA:52584); choloyl-CoA + NAD(+) = 7alpha,12alpha-dihydroxy-3-oxochol-24-oyl-CoA + NADH + H(+) (RHEA:52588); deoxycholoyl-CoA + NAD(+) = 12alpha-hydroxy-3-oxocholan-24-oyl-CoA + NADH + H(+) (RHEA:52592); lithocholoyl-CoA + NAD(+) = 3-oxocholan-24-oyl-CoA + NADH + H(+) (RHEA:52596); a 3alpha-hydroxy bile acid CoA + NAD(+) = a 3-oxo bile acid CoA + NADH + H(+) (RHEA:55380)
Comments:
- This bacterial enzyme is involved in the 7-dehydroxylation process associated with bile acid degradation.
- The enzyme has very little activity with unconjugated bile acid substrates.
- It has similar activity with choloyl-CoA, chenodeoxycholoyl-CoA, deoxycholoyl-CoA, and lithocholoyl-CoA.
- Formerly EC 1.17.1.6, EC 1.17.98.1 and EC 1.17.99.5.
Pathways recorded on its proteins:
- Lipid metabolism; bile acid biosynthesis (2)

Swiss-Prot proteins (2 in 1 organisms):
- Clostridium scindens (strain JCM 10418 / VPI 12708): baiA1 (P07914), baiA2 (P19337)
